Curated chemical-gene interactions, Comparative Toxicogenomics Database
Organism: Oryzias latipes

Effects on cell and tissue processes:
- [bisphenol A affects amino acid metabolic process] which results in decreased abundance of the compound, in Ovary (PMID 37581432)

Compound: 1-methylhistidine (MeSH C028120)
